Rtn3: innate immunity interactions
Curated in InnateDB. Organism: Mus musculus.

- Complex of 291 interactors (physical association; G3bp1 rna, Mug1 rna, Sepsecs rna, Kif24 rna, Rtn3 rna, Tmem210 rna, Bpifb5 rna, Bcas1 rna, Mamld1 rna, 4933411K16Rik rna, Mfge8 rna, Tead3 rna, Cope rna, P4htm rna, Dnttip1 rna, Rab11fip2 rna, Dnajc10 rna, Src rna, Fbxo28 rna, Fstl4 rna, Mrpl15 rna, Zc3h10 rna, Mob3b rna, Mt4 rna, Bdkrb1 rna, Hmox1 rna, 6030452D12Rik rna, Ubr3 rna, Ikbke rna, Ctnna1 rna, Dcaf7 rna, Kndc1 rna, Camk1g rna, Dcaf5 rna, Hira rna, Ranbp2 rna, Kpnb1 rna, Mink1 rna, BC025446 rna, 1700019G17Rik rna, Ddx17 rna, Taar9 rna, Pgf rna, Mapk8ip2 rna, Rps2 rna, Slc25a4 rna, Chid1 rna, Slc25a1 rna, Pycrl rna, Tmprss3 rna, Gm6460 rna, Draxin rna, Tnxb rna, Fus rna, Rangap1 rna, Stk17b rna, Gtpbp6 rna, Fgfr4 rna, Miox rna, 2310061C15Rik rna, Tnrc6c rna, Nlrc5 rna, Epn1 rna, Dlst rna, Neu1 rna, Asb13 rna, Rere rna, Luc7l2 rna, Srsf1 rna, Ccnc rna, Ebf4 rna, Chd4 rna, Mknk2 rna, Hadh rna, Scarf2 rna, 2310036O22Rik rna, Acsf2 rna, Cxcr4 rna, Ddi2 rna, Mtch2 rna, Zfp692 rna, Ifngr2 rna, March6 rna, Rundc3a rna, Snhg3 rna, Kpna2 rna, Sox15 rna, BC005537 rna, Hdac10 rna, Pcsk7 rna, Npm3 rna, Pfkl rna, Gabarap rna, Serpina10 rna, Ddx51 rna, Sdk2 rna, Csnk1g2 rna, Pi4ka rna, Rnf115 rna, Sumo3 rna, Gnpat rna, Masp2 rna, Tbrg4 rna, Vamp2 rna, Sdf2l1 rna, Alg9 rna, Cth rna, Parvg rna, Tssk5 rna, Sh3rf1 rna, Zranb2 rna, Sec24c rna, Recql5 rna, Psmd6 rna, Parl rna, Rsl24d1 rna, Rnf5 rna, Mdn1 rna, Rab4b rna, Rexo1 rna, Thumpd3 rna, Atp13a2 rna, Pou2af1 rna, Timm23 rna, Chd3 rna, Tmbim6 rna, Ifrd2 rna, Srsf5 rna, Gnas rna, Smg5 rna, Hnrnpab rna, Mal rna, Pex19 rna, Srpr rna, Rnf4 rna, Olfr1163 rna, Traf2 rna, Bap1 rna, Aspa rna, Shisa5 rna, Acaca rna, Ddx50 rna, Olfr684 rna, Rbx1 rna, Coq6 rna, Dtnb rna, Eif4g1 rna, Morc2a rna, Opn5 rna, Anapc2 rna, Lrrc33 rna, Rabggtb rna, Pdia6 rna, Tcf3 rna, Glt8d1 rna, Wdr61 rna, Inhbb rna, Adnp2 rna, Ilf3 rna, Ubp1 rna, Ranbp3 rna, R3hdm1 rna, Mcm7 rna, Xrn2 rna, Hiat1 rna, Mcm4 rna, Pa2g4 rna, P2rx4 rna, Dand5 rna, Slc29a1 rna, Elovl1 rna, Ccna2 rna, Rbm38 rna, Dtymk rna, Appbp2 rna, ORF61 rna, Mef2d rna, Mkrn1 rna, Tkt rna, Ddx49 rna, Dgkz rna, Amy1 rna, Nat10 rna, Ankzf1 rna, Cabin1 rna, Ptp4a2 rna, Lactb2 rna, Pml rna, Imp3 rna, Polr2d rna, Bst2 rna, Emd rna, 2010204K13Rik rna, D4Wsu53e rna, Lrrc71 rna, Rcl1 rna, Arhgap23 rna, Ahcy rna, Bhlhe40 rna, Cyb5r1 rna, Bag3 rna, Ivns1abp rna, Lphn1 rna, Ak2 rna, Spcs3 rna, Tug1 rna, Nedd8 rna, B4galt1 rna, Pitpnm2 rna, 2410001C21Rik rna, Actc1 rna, Rasal1 rna, Rnf123 rna, TDPOZ1 rna, 1300001I01Rik rna, Xrcc6bp1 rna, Rer1 rna, Cyb5b rna, Pcnp rna, Stmn1 rna, Nup62 rna, Gna11 rna, Ncapd2 rna, Dpp7 rna, Vipas39 rna, Arfgap1 rna, Cd72 rna, Mll2 rna, Klhdc2 rna, Mll3 rna, Rmnd1 rna, 2810008D09Rik rna, Wdr77 rna, Slc35c2 rna, Tlk2 rna, Pdcd6 rna, Irf3 rna, Rgl2 rna, Rrnad1 rna, Clk1 rna, BC005624 rna, Zcchc17 rna, Fermt3 rna, Dync1li1 rna, Ing4 rna, Ace rna, Mettl22 rna, Tef rna, Dnaja3 rna, Pafah1b3 rna, Pdcd11 rna, Atp2a1 rna, Sall1 rna, Ctsa rna, Atg4d rna, Rbm6 rna, Slc25a12 rna, Psmb7 rna, Dctn2 rna, Ino80 rna, Chtop rna, Fbxl3 rna, Bmi1 rna, Csnk1d rna, Arl1 rna, Clcn4-2 rna, Tuba3a rna, Oxct1 rna, Trim25 rna, Tbc1d23 rna, Pnp rna, Mbtd1 rna, Trim11 rna, Akt3 rna, Kif1c rna, Prpsap1 rna, Smap2 rna, Larp1 rna, Olfr456 rna, Supt4h1 rna, Spata2 rna, Uhrf1bp1l rna, Sae1 rna). rna immunoprecipitation, B cell, spleen, PMID 23553835